Reaction catalysed:
- cannabigerolate + O2 = Delta(9)-tetrahydrocannabinolate + H2O2
Rhea reactions: cannabigerolate + O2 = Delta(9)-tetrahydrocannabinolate + H2O2 (RHEA:34135); cannabinerolate + O2 = Delta(9)-tetrahydrocannabinolate + H2O2 (RHEA:34143)
Cofactors recorded on its proteins: FAD (1)
Pathways recorded on its proteins:
- Secondary metabolite biosynthesis; terpenoid biosynthesis (1)

Swiss-Prot proteins (1 in 1 organisms):
- Cannabis sativa (Hemp) (Marijuana): THCAS (Q8GTB6)

This is EC 1.21.3.7, tetrahydrocannabinolic acid synthase.
Other names: Delta(1)-tetrahydrocannabinolic acid synthase; THCA synthase
Class: Oxidoreductases (EC 1.-.-.-) > Catalyzing the reaction X-H + Y-H = 'X-Y' (EC 1.21.-.-) > With oxygen as acceptor (EC 1.21.3.-)
Comments:
- The cofactor is covalently bound.
- Part of the cannabinoids biosynthetic pathway in the plant Cannabis sativa.
- The enzyme can also convert cannabinerolate (the (Z)-isomer of cannabigerolate) to Delta(9)-THCA with lower efficiency.
- The traditional numbering called Delta(9)-tetrahydrocannabinolate, Delta(1)-tetrahydrocannabinolate.
- Systematic peripheral numbering is now recommended.
